RHEA:35091: cyclopeptine synthase

Enzyme classification: EC 6.3.2.40, cyclopeptine synthase
Equation: anthranilate + L-phenylalanine + S-adenosyl-L-methionine + 2 ATP = cyclopeptine + 2 AMP + S-adenosyl-L-homocysteine + 2 diphosphate + 2 H(+)
Left side:
- anthranilate: CHEBI:16567; formula C7H6NO2, charge -1; SMILES Nc1ccccc1C(=O)[O-]
- L-phenylalanine [L-phenylalanine zwitterion]: CHEBI:58095; formula C9H11NO2, charge 0; SMILES [NH3+][C@@H](Cc1ccccc1)C(=O)[O-]
- S-adenosyl-L-methionine [S-adenosyl-L-methionine zwitterion]: CHEBI:59789; formula C15H23N6O5S, charge 1; SMILES C[S+](CC[C@H]([NH3+])C(=O)[O-])C[C@H]1O[C@@H](n2cnc3c(N)ncnc32)[C@H](O)[C@@H]1O
- 2 x ATP [ATP(4−)]: CHEBI:30616; formula C10H12N5O13P3, charge -4; SMILES Nc1ncnc2c1ncn2[C@@H]1O[C@H](COP(=O)([O-])OP(=O)([O-])OP(=O)([O-])[O-])[C@@H](O)[C@H]1O
Right side:
- cyclopeptine: CHEBI:71320; formula C17H16N2O2, charge 0; SMILES CN1C(=O)c2ccccc2NC(=O)C1Cc1ccccc1
- S-adenosyl-L-homocysteine [S-adenosyl-L-homocysteine zwitterion]: CHEBI:57856; formula C14H20N6O5S, charge 0; SMILES Nc1ncnc2c1ncn2[C@@H]1O[C@H](CSCC[C@H]([NH3+])C(=O)[O-])[C@@H](O)[C@H]1O
- 2 x AMP [adenosine 5'-monophosphate(2−)]: CHEBI:456215; formula C10H12N5O7P, charge -2; SMILES Nc1ncnc2c1ncn2[C@@H]1O[C@H](COP(=O)([O-])[O-])[C@@H](O)[C@H]1O
- 2 x diphosphate [diphosphate(3−)]: CHEBI:33019; formula HO7P2, charge -3; SMILES O=P([O-])([O-])OP(=O)([O-])O
- 2 x H(+) [hydron]: CHEBI:15378; formula H, charge 1; SMILES [H+]
Reaction SMILES (left to right): NC1=C(C(=O)[O-])C=CC=C1.[NH3+][C@@H](CC1=CC=CC=C1)C(=O)[O-].C[S+](CC[C@H]([NH3+])C(=O)[O-])C[C@H]1O[C@@H](N2C=NC3=C2N=CN=C3N)[C@H](O)[C@@H]1O.NC1=NC=NC2=C1N=CN2[C@@H]1O[C@H](COP(=O)([O-])OP(=O)([O-])OP(=O)([O-])[O-])[C@@H](O)[C@H]1O.NC1=NC=NC2=C1N=CN2[C@@H]1O[C@H](COP(=O)([O-])OP(=O)([O-])OP(=O)([O-])[O-])[C@@H](O)[C@H]1O>>CN1C(=O)C2=C(C=CC=C2)NC(=O)C1CC1=CC=CC=C1.NC1=NC=NC2=C1N=CN2[C@@H]1O[C@H](COP(=O)([O-])[O-])[C@@H](O)[C@H]1O.NC1=NC=NC2=C1N=CN2[C@@H]1O[C@H](COP(=O)([O-])[O-])[C@@H](O)[C@H]1O.NC1=NC=NC2=C1N=CN2[C@@H]1O[C@H](CSCC[C@H]([NH3+])C(=O)[O-])[C@@H](O)[C@H]1O.O=P([O-])([O-])OP(=O)([O-])O.O=P([O-])([O-])OP(=O)([O-])O.[H+].[H+]
Status: approved, chemically balanced.
Gene Ontology function: GO:0047671 cyclopeptine synthase activity
Cross-references: MetaCyc RXN-13989; KEGG R10495

Enzymes curated in Swiss-Prot (2 proteins, 2 organisms):
- Aspergillus nidulans (strain FGSC A4 / ATCC 38163 / CBS 112.46 / NRRL 194 / M139) (Emericella nidulans): asqK, Nonribosomal peptide synthetase asqK (Q5AR54; physiological direction left-to-right; experimental; PMID:25251934)
- Penicillium thymicola: penN, Nonribosomal peptide synthetase penN (A0A1B2CTC5; physiological direction left-to-right; by similarity)

Literature: PMID:2995633, PMID:25251934, PMID:11916664
